KRAS-reprogrammed glutamine metabolism in pancreatic cancer.Notes: In KRAS-mutant pancreatic cancer, mitochondrial glutamine flux is reprogrammed to predominantly flux through GOT2, instead of the canonical GLUD1 pathway
Expanding antitumor therapeutic windows by targeting cancer-specific nicotinamide adenine dinucleotide phosphate-biogenesis pathways. Gaurab Chakrabarti, et al. Clin Pharmacol. 2015;7:57-68. PMC4381889, F4

KRAS-reprogrammed glutamine metabolism in pancreatic cancer.Notes: In KRAS-mutant pancreatic cancer, mitochondrial glutamine flux is reprogrammed to predominantly flux through GOT2, instead of the canonical GLUD1 pathway. The Asp produced from this reaction is shuttled to the cytoplasm to produce pyruvate and NADPH from malate via cytosolic ME1. TCA cycle-derived malate can also produce NADPH from mitochondrial ME2. Wild-type p53 inhibits both ME1 and ME2. BPTES and CB-839 are non-competitive small-molecule inhibitors of mitochondrial GLS1.Abbreviations: GOT2, mitochondrial aspartate transaminase; GLUD1, glutamate dehydrogenase 1; Asp, aspartate; NADPH, nicotinamide adenine dinucleotide phosphate; ME1, malic enzyme 1; ME2, malic enzyme 2; BPTES, bis-2-(5-phenylacetamido-1,2,4-thiadiazol-2-yl)ethyl sulfide 3; GLS1, glutaminase 1; MDH1, malate dehydrogenase 1; GOT1, cytosolic aspartate transaminase; OAA, oxaloacetate; αKG, α-ketoglutarate; TCA, tricarboxylic acid cycle.

Possible Homo sapiens genes, matched automatically to the figure's text: ME1, MDH1, KRAS, GLUD1, GOT1, GOT2, ME2
